17-hydroxybrexanolone (cpd46775) in ModelSEED biochemistry

formula C21H34O3, charge 0, mass 334.498; SMILES CC(=O)[C@@]1(O)CC[C@H]2[C@@H]3CC[C@H]4C[C@H](O)CC[C@]4(C)[C@H]3CC[C@@]21C; InChIKey LKQDFQLSEHWIRK-JRRMKBMNSA-N

Synonyms: 17-hydroxy-3alpha-allopregnanolone

MetaCyc CPD-23963

Consumed in:
- NAD-P-OR-NOP + 17-hydroxybrexanolone <=> H+ + NADH-P-OR-NOP + 5alpha-pregnan-17alpha-3,20-dione-17-ol (rxn60215)
- O2 + Reduced flavin + 17-hydroxybrexanolone <=> H2O + Acetate + 2 H+ + Androsterone + Flavin (rxn60372)